Regulator: COMMD5
Type: protein
Organism: Homo sapiens
Identifier: Q9GZQ3
Protein name: COMM domain-containing protein 5

Targets:
- COMMD5 up-regulates Actin_cytoskeleton_reorganization (phenotype) (indirect). PMID 30021164
- COMMD5 up-regulates the activity of RHOA (indirect). PMID 30021164
- COMMD5 up-regulates the quantity of EGFR by relocalization (indirect). PMID 30021164